EC 4.4.1.15: D-cysteine desulfhydrase

Class: Lyases (EC 4.-.-.-) > Carbon-sulfur lyases (EC 4.4.-.-) > Carbon-sulfur lyases (EC 4.4.1.-)
Reaction catalysed:
- D-cysteine + H2O = hydrogen sulfide + pyruvate + NH4(+) + H(+)
Rhea reactions: D-cysteine + H2O = hydrogen sulfide + pyruvate + NH4(+) + H(+) (RHEA:11268)
Cofactors recorded on its proteins: pyridoxal 5'-phosphate (49)

Swiss-Prot proteins (49 in 47 organisms):
- Arabidopsis thaliana (Mouse-ear cress): DCD (F4HYF3), At3g26115 (A1L4V7)
- Escherichia coli (strain 55989 / EAEC): dcyD (B7L8T2)
- Escherichia coli (strain ATCC 8739 / DSM 1576 / NBRC 3972 / NCIMB 8545 / WDCM 00012 / Crooks): dcyD (B1IZY5)
- Escherichia coli (strain K12 / DH10B): dcyD (B1X677)
- Escherichia coli (strain K12 / MC4100 / BW2952): dcyD (C4ZQJ7)
- Escherichia coli (strain K12): dcyD (P76316)
- Escherichia coli (strain SMS-3-5 / SECEC): dcyD (B1LQT7)
- Escherichia coli (strain UTI89 / UPEC): dcyD (Q1RAM1)
- Escherichia coli O127:H6 (strain E2348/69 / EPEC): dcyD (B7UST8)
- Escherichia coli O157:H7: dcyD (Q8XBC7)
- Escherichia coli O157:H7 (strain EC4115 / EHEC): dcyD (B5YRU5)
- Escherichia coli O17:K52:H18 (strain UMN026 / ExPEC): dcyD (B7NBR4)
- Escherichia coli O45:K1 (strain S88 / ExPEC): dcyD (B7MCH6)
- Escherichia coli O6:H1 (strain CFT073 / ATCC 700928 / UPEC): dcyD (P59329)
- Escherichia coli O7:K1 (strain IAI39 / ExPEC): dcyD (B7NRG1)
- Escherichia coli O8 (strain IAI1): dcyD (B7M363)
- Escherichia coli O81 (strain ED1a): dcyD (B7MWA6)
- Escherichia coli O9:H4 (strain HS): dcyD (A8A1C2)
- Escherichia fergusonii (strain ATCC 35469 / DSM 13698 / CCUG 18766 / IAM 14443 / JCM 21226 / LMG 7866 / NBRC 102419 / NCTC 12128 / CDC 0568-73): dcyD (B7LP46)
- Klebsiella pneumoniae subsp. pneumoniae (strain ATCC 700721 / MGH 78578): dcyD (A6TB69)
- Klebsiella variicola (strain 342) (Klebsiella pneumoniae): dcyD (B5XPW3)
- Oryza sativa subsp. japonica (Rice): DCD1 (Q6ZHE5), Os01g0695600 (B9EYZ1)
- Salmonella agona (strain SL483): dcyD (B5F2T4)
- Salmonella choleraesuis (strain SC-B67): dcyD (Q57N48)
- Salmonella dublin (strain CT_02021853): dcyD (B5FRX8)
- Salmonella enteritidis PT4 (strain P125109): dcyD (B5R104)
- Salmonella gallinarum (strain 287/91 / NCTC 13346): dcyD (B5R890)
- Salmonella heidelberg (strain SL476): dcyD (B4T849)
- Salmonella newport (strain SL254): dcyD (B4SW60)
- Salmonella paratyphi A (strain AKU_12601): dcyD (B5BGB4)
- Salmonella paratyphi A (strain ATCC 9150 / SARB42): dcyD (Q5PI07)
- Salmonella paratyphi B (strain ATCC BAA-1250 / SPB7): dcyD (A9MU62)
- Salmonella paratyphi C (strain RKS4594): dcyD (C0Q2A0)
- Salmonella schwarzengrund (strain CVM19633): dcyD (B4TYX4)
- Salmonella typhi: dcyD (Q8Z5S9)
- Salmonella typhimurium (strain LT2 / SGSC1412 / ATCC 700720): dcyD (Q8ZNT7)
- Serratia proteamaculans (strain 568): dcyD (A8GFZ8)
- Shigella boydii serotype 18 (strain CDC 3083-94 / BS512): dcyD (B2TXG4)
- Shigella flexneri: dcyD (P59330)
- Shigella flexneri serotype 5b (strain 8401): dcyD (Q0T3K8)
- Shigella sonnei (strain Ss046): dcyD (Q3Z2U3)
- Yersinia enterocolitica serotype O:8 / biotype 1B (strain NCTC 13174 / 8081): dcyD (A1JSN4)
- Yersinia pestis: dcyD (Q8ZF73)
- Yersinia pestis (strain Pestoides F): dcyD (A4TK60)
- Yersinia pestis bv. Antiqua (strain Nepal516): dcyD (Q1CHC4)
- Yersinia pseudotuberculosis serotype I (strain IP32953): dcyD (Q66BQ4)
- Yersinia pseudotuberculosis serotype O:1b (strain IP 31758): dcyD (A7FJ17)
